Compound: (-)-Medicocarpin
KEGG compound C16223
Also called: Medicarpin 3-O-glucoside

Properties:
  Formula: C22H24O9
  Exact mass: 432.1420
  Mol weight: 432.42

Reactions:
  Medicarpin + UDP-glucose <=> (-)-Medicocarpin + UDP (R07740, EC 2.4.1.170)
  (-)-Medicocarpin + Malonyl-CoA <=> Medicarpin 3-O-glucoside-6'-malonate + CoA (R07741, EC 2.3.1.115)
  Medicarpin 3-O-glucoside-6'-malonate <=> (-)-Medicocarpin (R07742)
  (-)-Medicocarpin <=> Medicarpin (R07743)

Pathways:
  Isoflavonoid biosynthesis (map00943)
  Biosynthesis of secondary metabolites (map01110)

Classification:
  Lipids > PK  Polyketides > PK12 Flavonoids > PK1207 Pterocarpans
  Phytochemical compounds > Flavonoids > Isoflavonoids > Pterocarpans

Cross-references:
  PubChem: 47205531
  LIPIDMAPS: LMPK12070005
  KNApSAcK: C00010183
  NIKKAJI: J842.366K
